Pathway figure: a- The tolerance factor and the perovskite crystal structure are correlated
Paper: Balancing Efficiency,
Stability, Scalability, and
Sustainability in Hybrid Perovskite Solar Cells: A Comprehensive Review. Anjali Varshney, et al. ACS Omega. 2026 Jan 26;11(5). PMC12903020, F2

Caption: (A) a- The tolerance factor and the perovskite crystal structure are correlated. Reproduced with permission Copyright, b- Schematic showing the many stages of the deterioration process, with permission. Reproduced with permission Copyright, 2019. (B) a- A diagram showing the MAPbI3 (001) surface’s photo-oxidative degradation pathway. Reproduced with permission, Copyright, 2017. b- Diagram showing how the existence of shallow surface states causes nonradiative recombination (kn) supremacy to change to radiative-dominant recombination (kR) once these states are eliminated by treatment. Film. c- (i) of untreated MAPbI3 contains nonradiative trap states that passivate when MAPbI3 is subjected to (ii) oxygen and light, and (iii) oxygen, light, and water. Reproduced with permission, Copyright, 2020. (C) Diagrams showing the MAPbI3 and (5-AVA)xMA1–x PbI3 structural arrangements in triple-mesoscopic layers, as well as the processes of material breakdown and ionic migration brought on by the interaction of light, heat, and electrical bias. Details of the Pb–I bond lengths and I–Pb–I bond angles in MA ± terminated slabs (left) and 5-AVA ± terminated slabs (right) are shown in the green insets. Reproduced with permission, Copyright, 2023. (D) A diagram showing the types of defects and ion migration in MAPbI3 after it has been heated to 85 °C. Schottky defects include migration of a (i) MA+, (ii) I–, (iii) Pb2+, and (iv) Frankel defects, as well as vacancy defects. Reproduced with permission, Copyright, 2025
